Dipk1a (MGI:MGI:1914516)
GO-CAM causal activity model. Organism: Mus musculus.

Annotated activities:
- Dipk1a has no recorded biological process [GO_REF:0000015]
- Dipk1a has protein binding; input Trip13 [PMID 11591653]
Other statements:
- Dipk1a has no recorded location [GO_REF:0000015]